Pathway: (R)-pantothenate biosynthesis
Organism: Nitratidesulfovibrio vulgaris (strain DSM 19637 / Miyazaki F) (Desulfovibrio vulgaris)

Class: Cofactor biosynthesis

Sub-pathway: (R)-pantothenate from (R)-pantoate and beta-alanine
Step 1 of 1: Pantothenate synthetase, gene panC (DvMF_2942), UniProt B8DSC4, EC 6.3.2.1
  (R)-pantoate + beta-alanine + ATP = (R)-pantothenate + AMP + diphosphate + H(+) [RHEA:10912]
  Location: Cytoplasm
  Function: Catalyzes the condensation of pantoate with beta-alanine in an ATP-dependent reaction via a pantoyl-adenylate intermediate.
  Evidence for the pathway: by sequence model
